beta-Lactam resistance (ec00312)

Organism: Escherichia coli K-12 MG1655
Source: ECMDB

Proteins:
Beta-lactamase (ampC, b4150, P00811); D-alanyl-D-alanine carboxypeptidase dacA (dacA, b0632, P0AEB2); Oligopeptide transport ATP-binding protein oppD (oppD, b1246, P76027); Oligopeptide transport ATP-binding protein oppF (oppF, b1247, P77737); Oligopeptide transport system permease protein oppB (oppB, b1244, P0AFH2); Oligopeptide transport system permease protein oppC (oppC, b1245, P0AFH6); Outer membrane protein C (ompC, b2215, P06996); Outer membrane protein F (ompF, b0929, P02931); Outer membrane protein tolC (tolC, b3035, P02930); Periplasmic murein peptide-binding protein (mppA, b1329, P77348); Periplasmic oligopeptide-binding protein (oppA, b1243, P23843); Protein AmpG (ampG, b0433, P0AE16)

Metabolites:
Water; beta-Lactam